Interconnection of glycolysis with other metabolic pathways
Role of Glycolytic and Glutamine Metabolism Reprogramming on the Proliferation, Invasion, and Apoptosis Resistance through Modulation of Signaling Pathways in Glioblastoma. Cristina Trejo-Solis, et al. Int J Mol Sci. 2023 Dec;24(24). PMC10744281, F1

Interconnection of glycolysis with other metabolic pathways. (A) Regulation of cellular metabolism by PI3K/AKT/mTOR pathway and AMPK. (B) Glycolysis pathway. Hexokinase 2 (HK) phosphorylates at glucose to obtain glucose-6 phosphate (G6P), which is converted to fructose-6-phosphate (F6P) by glucose-6-phosphate isomerase (G6PI). The F6P is converted to fructose-1,6-biphosphate (F1,6BP), subsequently the F1,6BP, F1,6BP are cut by aldolase (Aldo) to produce dihydroxyacetone phosphate (DHAP), and glyceraldehyde-3-phosphate (GA3P). GA3P is transformed by glyceraldehyde-3-phosphate dehydrogenase (GA3PDH) to 1,3-bisphosphoglycerate (1,3BPG), which is converted to 3-phosphoglycerate (3PG) by a phosphoglycerate kinase (PGK). 3PG is converted to 2-phosphoglycerate (2PG) by phosphoglycerate mutase (PGM). Next, 2PG is metabolized to phosphoenolpyruvate (PEP) by enolase (ENO). PEP forms pyruvate (Pyr) by the action of pyruvate kinase (PKM2). Pyr is transformed into Lactate and H+ by Lactate dehydrogenase and acetyl-CoA by the pyruvate dehydrogenase (PDH (PDH). (C) The G6P could be redirected to the pentose phosphate pathway (PPP). (D) DHAP could be redirected to the triacylglycerol synthesis. 3PG can be a precursor by ceramide synthesis. (E) Krebs cycle. The TCA cycle starts with the combination of acetyl-CoA and oxaloacetate (OA) to produce citrate (CIT). CIT is converted into isocitrate (ICIT), which is transformed at α-ketoglutarate (αKG) with the NADH generation, Subsequently, the αKG is converted at succinyl-CoA (Su-CoA) producing NADH. Su-CoA is transformed at succinate (SCN) with the production of GTP. Next, the SCN is converted at fumarate (FM) and releases FADH2. The FM is metabolized to malate (ML), subsequently, the ML is transformed to OA and generates NADH. The OA again reacts with Ac-CoA to continue the cycle. Citrate obtained from the TCA cycle is released at cytosol and converted to Ac-CoA and OA by ATP-citrate lyase (ACLY). (F) The Ac-CoA is a substrate by de novo the fatty acids and cholesterol synthesis. (G) β-Oxidation. The fatty acids produced by De novo lipogenesis synthesis can be metabolized by the β-Oxidation pathway. Abbreviation: Phosphoinositide 3-kinase (PI3K), protein kinase B (AKT), mammalian target of rapamycin (mTOR), 5′AMP-activated protein kinase (AMPK), hypoxia inducible factor-1 (HIF-1), Sterol Regulatory Element Binding Proteins (SREBP-1), phosphofructo-2-kinase/fructose-2,6-biphosphatase (PFKFB4,-3), pyruvate dehydrogenase kinase1 (PDHK1), phosphofructokinase Type 1 (PFK1), citrate synthase (CS), aconitase (AC), isocitrate dehydrogenase 1, -2 (IDH1,-2), α-ketoglutarate dehydrogenase enzyme complex (α-KGDH), succinyl CoA synthetase (SCS), succinate dehydrogenase (SDH), fumarate hydratase (FH), Malate dehydrogenase (MDH2), Malic Enzyme (ME), ATP-citrate lyase (ACL), acetyl-CoA carboxylases (ACC), acetyl-CoA acetyltransferase (ACAT), fatty acid synthase (FASN), Stearoyl-CoA Desaturase (SCD), Hydroxymethylglutaryl-CoA Reductase (HMGCR), HMGCS: Hydroxymethylglutaryl-CoA Synthase (HMGCS), glycerol-3-phosphate acyltransferases (GPATs), generating lysophosphatidic acid, 1-acylglycerol-3-phosphate acyltransferases (AGPATs), diglyceride acyltransferase (DGAT) phosphatidate phosphatase (PAP), glutamine (Gln), glutamate (Glu). ↑ activation, ⊥ inhibition. The figure was created with BioRender.com

Candidate Homo sapiens genes, from OCR of the figure and alias matching: EGF, HK2, CIT, PFKFB4, PFKFB3, TSC1, TSC2, RHEB, MTOR, ME1, MDH1, HMGCR, IDH1, MDH2, FASN, IDH2, FH
